Regulated entity: KLF10
Type: protein
Organism: Homo sapiens
Identifier: Q13118
Protein name: Krueppel-like factor 10

Curated causal relations that act on it:
1. CDK2 (Cyclin-dependent kinase 2) up-regulates the quantity of KLF10 by phosphorylation at Ser206 (NIPCAAVsPNRSKCE).
  Evidence (PMID 25728284; Homo sapiens): In this study we have shown that CDK2 phosphorylates KLF10 at residue Ser 206 in vivo and in vitro . In this study, we have shown that KLF10 protein has tightly controlled expression and that the expression level varies in a cell cycle dependent manner whereby CDK2 up-regulates activity the protein level of KLF10 through interference with the protein 's association with SIAH1.
2. PIN1 (Peptidyl-prolyl cis-trans isomerase NIMA-interacting 1) destabilizes KLF10 by binding.
  Evidence (PMID 23994618; Homo sapiens, A-549 cell): RAF1 phosphorylates the Thr93 site of KLF10 in vivo. Since the phosphorylation of Thr93 enables KLF10 and PIN1 to bind, it seems likely that RAF-1 will have an effect on KLF10 stability that is similar to that of PIN1.PIN1 facilitates KLF10 protein degradation. (
3. RAF1 (RAF proto-oncogene serine/threonine-protein kinase) destabilizes KLF10 by phosphorylation at Thr93 (TIPAFCLtPPYSPSD).
  Evidence (PMID 23994618; Homo sapiens, A-549 cell): RAF1 phosphorylates the Thr93 site of KLF10 in vivo. Since the phosphorylation of Thr93 enables KLF10 and PIN1 to bind, it seems likely that RAF-1 will have an effect on KLF10 stability that is similar to that of PIN1.PIN1 facilitates KLF10 protein degradation. (
4. TYK2 (Non-receptor tyrosine-protein kinase TYK2) down-regulates the activity of KLF10 by phosphorylation.
  Evidence (PMID 21471442; Homo sapiens): These data strongly supported that Tyk2 phosphorylates TIEG1. Tyrosine kinase Tyk2-mediated phosphorylation of TIEG1 at Tyr179 promoted noncanonical K-27-linked polyubiquitination, which inhibited TIEG1 nuclear translocation.
5. VHL (von Hippel-Lindau disease tumor suppressor) represses the expression of KLF10 by transcriptional regulation (indirect).
  Evidence (PMID 18359287; Homo sapiens, RCC 786-O cell): In this study, we show that both TGFBI and KLF10 are down-regulated by VHL in 786-0 cells, and that KLF10 may serve as a transactivator of the TGFBI promoter.